Organism: Homo sapiens
Source: DIANA-TarBase

Experimentally supported targets (19):
- PLAG1 (PLAG1 zinc finger)
- EEA1 (early endosome antigen 1)
- XRN1 (5'-3' exoribonuclease 1)
- MRFAP1 (Morf4 family associated protein 1)
- ARAP2 (ArfGAP with RhoGAP domain, ankyrin repeat and PH domain 2)
- PLCG1 (phospholipase C gamma 1)
- CASK (calcium/calmodulin dependent serine protein kinase)
- PGM3 (phosphoglucomutase 3)
- TRIM71 (tripartite motif containing 71)
- TTC8 (tetratricopeptide repeat domain 8)
- RAB8B (RAB8B, member RAS oncogene family)
- NUP153 (nucleoporin 153)
- NLRP5 (NLR family pyrin domain containing 5)
- EHD1 (EH domain containing 1)
- GFPT1 (glutamine--fructose-6-phosphate transaminase 1)
- DSG2 (desmoglein 2)
- BCS1L (BCS1 ubiquinol-cytochrome c reductase complex chaperone)
- ZBTB4 (zinc finger and BTB domain containing 4)
- B2M (beta-2-microglobulin)

microRNA: hsa-miR-4524a-3p
